A KEGG ortholog group

[Reactions catalysed]
UDP-D-galactose + Tn antigen <=> UDP + Thomsen-Friedenreich antigen (R05908)

[Pathways]
Mucin type O-glycan biosynthesis (map00512)
Other types of O-glycan biosynthesis (map00514)
Metabolic pathways (map01100)

[Modules]
O-glycan biosynthesis, mucin type core (M00056)

[Functional classification]
KEGG Orthology (KO) > Brite Hierarchies > Protein families: metabolism > Glycosyltransferases
Enzymes > 2. Transferases > 2.4  Glycosyltransferases > 2.4.1  Hexosyltransferases > 2.4.1.122  N-acetylgalactosaminide beta-1,3-galactosyltransferase
Glycosyltransferases > Glycan extension > Type 3 chain
Glycosyltransferase reactions [br08203.html] > Galactosyltransferase reactions

The ortholog described above: glycoprotein-N-acetylgalactosamine 3-beta-galactosyltransferase
KEGG ortholog K00731
Symbol: C1GALT1
EC: 2.4.1.122

[Genes in model organisms]
Homo sapiens (human): C1GALT1
Mus musculus (house mouse): C1galt1
Drosophila melanogaster (fruit fly): CG2975, CG2983, CG3119, CG34056, CG34057, CG34451, 3L:complement(15686352..>15687902) CG34452, tgy, CG8708, C1GalTA
Caenorhabditis elegans (nematode): C38H2.2
Rattus norvegicus (rat): C1galt1
Danio rerio (zebrafish): c1galt1lb, c1galt1a, c1galt1la

[Cross-references]
GO: 0016263
CAZy: GT31

[References]
Ju T et al. Cloning and expression of human core 1 beta1,3-galactosyltransferase. J Biol Chem 277:178-86 (2002) doi:10.1074/jbc.M109060200
